A drug

Properties
* Type: Monoclonal antibody

Efficacy
* Immunosuppressant

Targets
* CD3

Pathways of the targets
* Th1 and Th2 cell differentiation (hsa04658)
* Th17 cell differentiation (hsa04659)
* T cell receptor signaling pathway (hsa04660)

Interactions
* Drug interaction

The drug described above: Muromonab-CD3 (JAN/USAN/INN)
KEGG drug D05092
Also called: Orthoclone okt3 (TN)

Classification
* Anatomical Therapeutic Chemical (ATC) classification > L ANTINEOPLASTIC AND IMMUNOMODULATING AGENTS > L04 IMMUNOSUPPRESSANTS > L04A IMMUNOSUPPRESSANTS > L04AG Monoclonal antibodies > L04AG01 Muromonab-CD3
* Target-based classification of drugs > Cell surface molecules and ligands > Other cell surface molecules > CD molecules > CD3

Comment
* ATC code: L04AG01

Cross-references
* CAS: 140608-64-6
* PubChem: 17398247
